PPARGC1A: pathway-derived functional interactions
Reactome functional interaction network. Organism: Homo sapiens.

- PPARGC1A acts on [expression control] ANG, APOB, DCAF11, DHRS2, FANK1, HNF4A, HSP90AA1, HSP90AB1, HSPA1B, HSPD1, PCK2, PMF1, PNN, PRMT5, RBM39, TCP1, ZMYND8.
- PPARGC1A acts on and is acted on by [activation, expression control] AJUBA.
- PPARGC1A acts on and is inhibited (-) by [activation, inhibition, shared input] HDAC3, NCOR1.
- PPARGC1A acts on and is inhibited (-) by [activation, inhibition] CHD3, CHD4, HDAC1, HDAC2, JUN, MBD3, MTA1, MTA2, MTA3, NR1D1, NR3C1, PPARGC1B, RBBP4, RBBP7, RELA, TGFB1, TNF, WNT1, WNT10B, ZNF423.
- PPARGC1A inhibits (-) and is acted on by [activation, inhibition, same reaction] CEBPA.
- PPARGC1A inhibits (-) and is acted on by [activation, inhibition] SP1.
- PPARGC1A is acted on by [activation, catalysis] MAPK11, MAPK14.
- PPARGC1A is acted on by [activation, same complex, same reaction, shared input] MEF2C, MEF2D.
- PPARGC1A is acted on by [activation, same complex, shared input] MEF2B.
- PPARGC1A is acted on by [catalysis, shared input] SUMO1, UBE2I.
- PPARGC1A is acted on by [catalysis] MAPK12, PRKAA2, PRKAB1, PRKAB2, PRKAG1, PRKAG2, PRKAG3.
- PPARGC1A is acted on by [expression control, same complex, shared input] PPARG.
- PPARGC1A is functionally linked, without direction, to [same complex, same reaction, shared input] CREBBP, GABPA, GABPB1, HELZ2, MED1, NCOA1, NCOA2, NCOA6, RXRA, SIRT1.
- PPARGC1A is functionally linked, without direction, to [same complex, shared input] ASH2L, CCNC, CDK19, CDK8, DPY30, EP300, FAM120B, FOXO1, H3-3A, H3C1, H3C15, H4C1, KDM6A, KMT2D, MED10, MED11, MED12, MED13, MED13L, MED14, MED15, MED16, MED17, MED18, MED19, MED20, MED21, MED22, MED23, MED24, MED25, MED26, MED27, MED28, MED29, MED30, MED31, MED4, MED6, MED7, MED8, MED9, MLST8, MTOR, NCOA3, NCOA4, NRF1, NRIP1, PAGR1, PAXIP1, RBBP5, RORA, RORB, RORC, RPTOR, THRAP3, WDR5, YY1.
- PPARGC1A is functionally linked, without direction, to [same reaction] ATF2, BMAL1, CARM1, CBFB, CCND3, CDK4, CEBPB, CHD9, CLOCK, CREB1, CRTC1, CRTC2, CRTC3, EBF1, ESR1, NPAS2, RAI1, RUNX2, SMARCD3, TBL1X, TBL1XR1, TGS1, TWIST1.
- PPARGC1A is functionally linked, without direction, to [shared input] FABP4, NCOR2.
- PPARGC1A is inhibited by (-) [inhibition, same complex, same reaction, shared input] EBF2, HNRNPU, PPARA.
- PPARGC1A is inhibited by (-) [inhibition, same complex] ESRRA.
- PPARGC1A is inhibited by (-) [inhibition] CDK5, INS.